MNXR204580: reaction in the MetaNetX namespace

Reaction: 2,4-dihydroxyhept-2-enedioic acid (MNXM1371235) = succinate semialdehyde (MNXM172) + 2 H(+) (MNXM1) + pyruvate (MNXM23)
Mass and charge balanced.
Compounds:
- 2,4-dihydroxyhept-2-enedioic acid (MNXM1371235; chebi:915), C7H10O6, charge 0, SMILES O=C(O)CCC(O)C=C(O)C(=O)O
- succinate semialdehyde (MNXM172; chebi:57706), C4H5O3, charge -1, SMILES O=CCCC(=O)[O-]
- H(+) (MNXM1; mnx:PROTON), H, charge 1, SMILES [H+]
- pyruvate (MNXM23; chebi:15361), C3H3O3, charge -1, SMILES CC(=O)C(=O)[O-]

The same reaction in each source database:
- VMH DHEDAA: 2,4-Dihydroxyhept-2-enedioate => Pyruvate + Succinic semialdehyde
